Organism: Homo sapiens

Ligands in cell-cell communication lists:
- GDNF (Glial cell line-derived neurotrophic factor): listed by CellChatDB (via LIANA), CellChatDB v2, CellPhoneDB (via LIANA), ICELLNET (via LIANA), LIANA consensus, OmniPath ligrecextra; GDNF signalling; secreted signaling; PMID 11544105, 25242331
- ARTN (Artemin): listed by CellChatDB (via LIANA), CellChatDB v2, CellPhoneDB (via LIANA), LIANA consensus, OmniPath ligrecextra; GDNF signalling; secreted signaling; PMID 11544109, 9883723
- NRTN (Neurturin): listed by ICELLNET (via LIANA), LIANA consensus

Receptor: GFRA1+RET